3-hydroxy-3-methylbutanoate (cpd31748) in ModelSEED biochemistry

formula C5H9O3, charge -1, mass 117.124; SMILES CC(C)(O)CC(=O)[O-]; InChIKey AXFYFNCPONWUHW-UHFFFAOYSA-M

Synonyms: 3-hydroxy-3-methyl-butanoate (incorrect); 3-hydroxy-3-methyl-butanoic acid (incorrect); 3-hydroxy-3-methylbutanoic acid; 3-hydroxy-3-methylbutyrate; 3-hydroxyisovalerate; beta-hydroxy-beta-methylbutyrate; beta-hydroxyisovalerate

MetaCyc CPD-14642

Formed in:
- O2 + 4MOP => CO2 + 3-hydroxy-3-methylbutanoate (rxn41595)
- H2O + NAD + 3-hydroxy-3-methyl-butanal => NADH + 2 H+ + 3-hydroxy-3-methylbutanoate (rxn42966)
- H2O + (2Z,4E)-2,8-dihydroxy-8-methyl-6-oxonona-2,4-dienoate => H+ + 3-hydroxy-3-methylbutanoate + (2Z)-2-hydroxypenta-2,4-dienoate (rxn58365)